unm_to119e (ZFIN:ZDB-GENE-070117-277)
GO-CAM causal activity model. Organism: Danio rerio.

Annotated activities:
- ZDB-GENE-070117-277 acts causally upstream of or within cartilage development [PMID 9007254]